Organism: Homo sapiens

Regulation collected from pathway and interaction resources:
- GNAS (Neuroendocrine secretory protein 55) activates [this gene product] [ACSN, KEGG-MEDICUS, Wang; PMID 21406690, 9228084]
- GNAS (Protein ALEX) activates [this gene product] [ACSN, KEGG-MEDICUS, Wang; PMID 21406690, 9228084]
- GNAS (Guanine nucleotide-binding protein G(s) subunit alpha isoforms short) activates [this gene product] [ACSN, KEGG-MEDICUS, Wang; PMID 21406690, 9228084]
- GNAS (Guanine nucleotide-binding protein G(s) subunit alpha isoforms XLas) activates [this gene product] [ACSN, KEGG-MEDICUS, Wang; PMID 21406690, 9228084]
- Signalling regulators without a cited paper, each activates [this gene product]: EDN1, EDNRA, GNAL, PRKCE [Wang]
- Signalling regulators without a cited paper, each inhibits [this gene product]: GNAI1, GNAI2, GNAI3, GNAO1 [KEGG-MEDICUS, Wang]; GNAZ [Wang]
- NR5A1 (Steroidogenic factor 1) represses transcription of [this gene product] [ExTRI, NTNU.Curated; PMID 18388192]
- SP1 (Transcription factor Sp1) induces transcription of [this gene product] [ExTRI, NTNU.Curated; PMID 18388192]
- SP3 (Transcription factor Sp3) induces transcription of [this gene product] [ExTRI, NTNU.Curated; PMID 18388192]

Intercellular roles and location: intracellular, plasma membrane, receptor, transmembrane

Target: ADCY4
Identifier: Q8NFM4
Protein name: Adenylate cyclase type 4